Curated chemical-gene interactions, Comparative Toxicogenomics Database
Organism: Oncorhynchus mykiss

The compound results in increased activity of protein:
- CYP1A (PMID 15388268)
- CYP1A1 (PMID 16678214)

The compound results in increased expression of mRNA:
- CYP1A1, CYP1A3 (PMID 12110274)

Compound: Polycyclic Aromatic Hydrocarbons (MeSH D011084)
